A KEGG ortholog group

Functional classification:
  KEGG Orthology (KO) > Brite Hierarchies > Protein families: metabolism > Peptidases and inhibitors
  Enzymes > 3. Hydrolases > 3.4  Acting on peptide bonds (peptidases) > 3.4.25  Threonine endopeptidases > 3.4.25.2  HslU---HslV peptidase
  Peptidases and inhibitors > Threonine peptidases > Family T1: proteasome family

This ortholog is ATP-dependent HslUV protease, peptidase subunit HslV.
KEGG ortholog K01419
Symbol: hslV, clpQ
EC: 3.4.25.2

Genes in model organisms:
  Escherichia coli K-12 MG1655: hslV
  Bacillus subtilis subsp. subtilis 168: clpQ
  Pseudomonas aeruginosa PAO1: hslV

Cross-references:
  COG: COG0638

References:
  Seong IS et al. ATP-dependent degradation of SulA, a cell division inhibitor, by the HslVU protease in Escherichia coli. FEBS Lett 456:211-4 (1999) doi:10.1016/S0014-5793(99)00935-7
  Burton RE et al. Nucleotide-dependent substrate recognition by the AAA+ HslUV protease. Nat Struct Mol Biol 12:245-51 (2005) doi:10.1038/nsmb898
